FADD (Fas (TNFRSF6)-associated via death domain)
Signalling relations curated in SPIKE. Organism: Homo sapiens.

Member of: ripoptosome (complex); TNF-alpha induced complex II (complex); TNF-alpha induced complex IIb (complex); secondary DISC (complex); pid_m_201618_FASLG/FAS/FADD/FAF1/Caspase 10 (complex); pid_m_201619_FASLG/FAS/FADD/FAF1/Caspase 8 (complex)
Upstream: MIR146A inhibits (-) FADD. Luciferase activity assay [Curtale 2010, PMID 19965651]
Upstream: MIR27A inhibits (-) FADD. Luciferase activity assay [Chhabra 2009, PMID 19513126]
Upstream: PRKCZ inhibits (-) FADD by phosphorylation [de Thonel 2001, PMID 11739185]
Upstream: PIDD1 regulates (effect not stated) FADD by physical interaction [Telliez 2000, PMID 10825539]
Upstream: TNFRSF10A activates (+) FADD by physical interaction [Schneider 1997, PMID 9430228] [Chaudhary 1997, PMID 9430227]
Upstream: MIR155 inhibits (-) FADD by mrna stability [Tili 2007, PMID 17911593] [Xiao 2009, PMID 19650740] [Ma 2011, PMID 21502305]
Upstream: CFLAR inhibits (-) FADD by physical interaction [Irmler 1997, PMID 9217161]
Upstream: MIR155HG inhibits (-) FADD [Tili 2007, PMID 17911593]
Upstream: FAS activates (+) FADD by physical interaction [Huang 1996, PMID 8967952] [Boldin 1995, PMID 7536190] [Chinnaiyan 1995, PMID 7538907]
Upstream: TNFRSF10B activates (+) FADD by physical interaction [Schneider 1997, PMID 9430228] [Chaudhary 1997, PMID 9430227] [Thomas 2004, PMID 15173180]
Upstream: TRADD activates (+) FADD by physical interaction [Hsu 1996, PMID 8565075]
Upstream: RIPK1 activates (+) FADD by physical interaction [Kim 2000, PMID 11002422]
Downstream: FADD activates (+) ATG5 by physical interaction [Pyo 2005, PMID 15778222]
Downstream: FADD activates (+) RIPK1 by physical interaction [Wang 2008, PMID 18485876]
Downstream: FADD activates (+) CASP10 by physical interaction [Wang 2001, PMID 11717445]
Downstream: FADD activates (+) CASP8 by physical interaction [Boldin 1996, PMID 8681376]
Interacts with: EDA2R (Y2H) [PMID 15280356, 17145710]; RPAIN (IP) [PMID 19524513]; LRRCC1 (Y2H) [PMID 16169070, 17145710]; TAP1 (Y2H) [PMID 7536190]; STAT1 [PMID 10848577]; RYBP (IP) [PMID 16189514]; CASP10 (Y2H) [PMID 9045686, 11717445, 17145710]; CASP8AP2 [PMID 10235259]; CFLAR (IP) [PMID 16189514]; PIDD1 (IP) [PMID 10825539, 16189514]; MYD88 (IP) [PMID 16189514]; FAS (IP) [PMID 7538907, 16189514]; FASLG (Y2H) [PMID 16498403, 17145710]; MPRIP (IP) [PMID 19524513]; XPO5 (IP) [PMID 12702765, 16189514]; TNFSF10 (Y2H) [PMID 17145710]; FADD (Y2H) [PMID 7536190]; FADD (Y2H) [PMID 7536190]; TNFRSF10B (IP) [PMID 10894160, 16189514]; TNFRSF10A (IP) [PMID 10894160, 16189514]; MBD4 (IP) [PMID 12702765, 16189514]; PEA15 (IP) [PMID 16189514]; MOB4 (IP) [PMID 16169070]; PRKCZ (IP) [PMID 16189514]; ATG5 (IP) [PMID 15778222]
Interacts with: MED1 (Y2H) [PMID 12702765]; CASP8 (Y2H) [PMID 11717445, 17145710, 17159907]; XPO1 [PMID 12702765]; DDX24 (IP) [PMID 16169070]; DEDD (IP) [PMID 16189514]